MNXR96621: Ethanolamine phosphotransferase (C18:1,C18:1)

Reaction: CMP (MNXM1103302) + Phosphatidylethanolamine (homo sapiens, C18:1, C18:1) (MNXM147591) = CDP-ethanolamine (MNXM1103456) + Diacylglycerol (homo sapiens, C18:1, C18:1) (MNXM145896)
Not balanced or not checked.

The same reaction in each source database:
- BiGG CEPTE_18_1_18_1 (Ethanolamine phosphotransferase (C18:1,C18:1)): CMP C9H12N3O8P + H+ + Phosphatidylethanolamine (homo sapiens, C18:1, C18:1) = CDPethanolamine C11H19N4O11P2 + Diacylglycerol (homo sapiens, C18:1, C18:1)
